Pathway figure: Mechanisms underlying EMT-induced drug resistance in breast cancer
Paper: Role of EMT in drug resistance of breast cancer: molecular mechanisms and therapeutic strategies. Yifan Luo, et al. Front Oncol. 2025;15(NA). PMC12588859, F3
Possible Homo sapiens genes, matched automatically to the figure's text: FAS, BID, BAD, ATM, RAD51

Caption: Potential mechanisms underlying EMT-induced drug resistance in breast cancer. EMT cells are highly similar in phenotype and function to CSCs, and EMT process is recognized to promote the production of CSCs. After killing drug sensitive cancer cells, residual cancer cells with EMT/CSC-like phenotype may trigger tumor recurrence and develop drug resistance. Most cancer cells that undergo EMT will remain in the hybrid E/M state, which exhibits the most prominent phenotypic heterogeneity and plasticity, enabling better adaptation to the microenvironment and resistance to drug action. The drug and ATP molecules enter the ABC transporter and bind to corresponding binding sites, forming an outward-open conformation that causes the drug to flow out of the cell. EMT promotes the expression and activation of ABC transporters, increasing drug efflux and leading to drug resistance. Cells that receive apoptotic signals activate pro-apoptotic protein and caspase through intrinsic and extrinsic apoptotic pathways to conduct apoptosis. EMT can upregulate the anti-apoptotic protein Bcl-2 and inhibit pro-apoptotic proteins, thereby resisting drug-induced apoptosis. The HR pathway is a classic DDR pathway for repairing DNA damage such as double strand breaks. EMT activates the HR pathway (such as activating the ATM promoter) to reverse the cell damage caused by platinum-based drugs, resulting in the tumor exhibiting a drug-resistant phenotype. EMT can induce metabolic reprogramming in cancer cells, resulting in marked changes such as increased glycolysis, increased lipid metabolism, mitochondrial respiratory inhibition and so on, which in turn induce tumor drug resistance. Image created using software
